Pathway figure: Synthesis of taxa-4(20),11(12)-dien-5A,13Alpha-diol
Paper: The Early Stages of Taxol Biosynthesis: An Interim Report on the Synthesis and Identification of Early Pathway Metabolites. Jennifer Guerra-Bubb, et al. Nat Prod Rep. ;29(6):683-696. PMC3373433, SF15
Automatic matches of the figure's words to Homo sapiens gene names (unchecked): CSH2, MYOZ1, CLSTN2, RAB8A, MAP2K1, ME1, PCDHB16

Caption: Synthesis of taxa-4(20),11(12)-dien-5α,13α-diol.
